MNXR142736: Sink needed to allow 5'-deoxyribose to leave system

Reaction: 5'-deoxyribose (MNXM736134) [side 1] = 5'-deoxyribose (MNXM736134) [side 2]
Mass and charge balanced. Transport between compartments.

The same reaction in each source database:
- BiGG DM_5drib_c (Sink needed to allow 5'-deoxyribose to leave system): 5'-deoxyribose [model boundary] = 5'-deoxyribose [cytosol]
- BiGG DRIBtex_1 (5-Deoxy-D-ribose transport by diffusion): 5'-deoxyribose [extracellular] = 5'-deoxyribose [cytosol]
